Dinoprostone
organism not stated, Comparative Toxicogenomics Database, MeSH D015232

Dinoprostone results in increased activity of protein:
- PTGER2, PTGER4 (PMID 17430113)
- CASP3 (PMID 15234114)

Dinoprostone results in increased expression of:
- CYP19A1 (PMID 17315855)
- VEGFA (PMID 11886167)

Dinoprostone results in increased expression of mRNA:
- AREG (PMID 16088955)

Dinoprostone results in decreased expression of mRNA:
- FASLG (PMID 10427999)

Dinoprostone results in decreased expression of protein:
- FCER2 (PMID 8131204)

Dinoprostone results in decreased expression of:
- IL2 (PMID 12353920)

Interactions in context:
- Dinoprostone promotes the reaction [CREB1 protein binds to AREG promoter] (PMID 16088955)
- Cyclic AMP affects the reaction [Dinoprostone results in decreased expression of FCER2 protein] (PMID 8131204)
- [Niacin results in increased activity of HCAR2 protein] which results in increased chemical synthesis of Dinoprostone (PMID 17430113)
- rofecoxib inhibits the reaction [HGF protein results in increased abundance of Dinoprostone] (PMID 14751415)
- [rofecoxib results in decreased activity of PTGS2 protein] inhibits the reaction [HGF protein results in increased abundance of Dinoprostone] (PMID 14751415)
- HMOX1 affects the secretion of Dinoprostone (PMID 24365262)
- HPGD protein results in increased metabolism of Dinoprostone (PMID 25586183)
- deoxynivalenol promotes the reaction [[Lipopolysaccharides co-treated with IL1B protein co-treated with TNF protein co-treated with IFNG protein] results in increased abundance of Dinoprostone] (PMID 20633634)
- [Lipopolysaccharides co-treated with IFNG protein] results in increased abundance of and results in increased secretion of Dinoprostone (PMID 17084486)
- [Lipopolysaccharides co-treated with IFNG protein] results in increased abundance of Dinoprostone (PMID 14982945)
- [Lipopolysaccharides co-treated with IL1B protein co-treated with TNF protein co-treated with IFNG protein] results in increased abundance of Dinoprostone (PMID 20633634)
- manganese chloride promotes the reaction [[Lipopolysaccharides co-treated with IFNG protein] results in increased abundance of and results in increased secretion of Dinoprostone] (PMID 17084486)
- Resveratrol inhibits the reaction [[Lipopolysaccharides co-treated with IFNG protein] results in increased abundance of Dinoprostone] (PMID 14982945)
- cinnamaldehyde inhibits the reaction [IL1B protein results in increased abundance of Dinoprostone] (PMID 18310904)
- IL1B protein results in increased abundance of Dinoprostone (PMID 18310904)
- IL1B results in increased abundance of Dinoprostone (PMID 16251433)
- KNG1 protein modified form results in increased chemical synthesis of Dinoprostone (PMID 12222553)
- NFE2L2 affects the secretion of Dinoprostone (PMID 24365262)
- PTGES protein results in increased chemical synthesis of Dinoprostone (PMID 20840853, 25314295)
- PTGES2 protein results in increased chemical synthesis of Dinoprostone (PMID 20840853)
- PTGS1 protein affects the chemical synthesis of Dinoprostone (PMID 12902868)
- PTGS1 protein results in increased abundance of Dinoprostone (PMID 20041722)
- PTGS1 protein results in increased chemical synthesis of Dinoprostone (PMID 10231640, 17084486)
- Dinoprostone affects the reaction [Sulfur Dioxide results in increased expression of PTGS2] (PMID 21873648)
- N-(2-cyclohexyloxy-4-nitrophenyl)methanesulfonamide inhibits the reaction [PTGS2 protein results in increased chemical synthesis of Dinoprostone] (PMID 9705326)
- N-(2-cyclohexyloxy-4-nitrophenyl)methanesulfonamide inhibits the reaction [TNF protein promotes the reaction [PTGS2 protein results in increased abundance of Dinoprostone]] (PMID 12970750)
- PTGS2 mRNA results in increased chemical synthesis of Dinoprostone (PMID 23597450)
- PTGS2 protein affects the chemical synthesis of Dinoprostone (PMID 12902868)
- PTGS2 protein results in increased chemical synthesis of Dinoprostone (PMID 10231640, 10388637, 17084486)
- PTGS2 protein results in increased metabolism of Dinoprostone (PMID 22353212)
- TNF protein promotes the reaction [PTGS2 protein results in increased abundance of Dinoprostone] (PMID 12970750)
- Curcumin inhibits the reaction [TNF protein results in increased secretion of Dinoprostone] (PMID 18549505)
- emodin-8-O-beta-D-glucoside inhibits the reaction [TNF protein results in increased abundance of Dinoprostone] (PMID 21245807)
- Resveratrol inhibits the reaction [TNF protein results in increased secretion of Dinoprostone] (PMID 18549505)
- TNF protein results in increased abundance of Dinoprostone (PMID 21245807)
- TNF protein results in increased secretion of Dinoprostone (PMID 18549505)

Effects on cell and tissue processes:
- Cycloheximide inhibits the reaction [Dinoprostone results in increased apoptotic process], in Hippocampus, Neurons (PMID 15234114)
- Dinoprostone results in decreased apoptotic process, in T-Lymphocytes (PMID 10427999)
- Dinoprostone results in decreased apoptotic process (PMID 16293616)
- Dinoprostone results in increased apoptotic process, in Thymocytes (PMID 8242755)
- Dinoprostone results in increased apoptotic process, in Hippocampus, Neurons (PMID 15234114)
- [Dinoprostone results in increased apoptotic process] which results in increased abundance of Cyclic AMP, in Hippocampus, Neurons (PMID 15234114)
- NR4A2 mutant form inhibits the reaction [Dinoprostone results in decreased apoptotic process] (PMID 16293616)
- Dinoprostone results in decreased cell chemotaxis, in Muscle, Smooth, Vascular, Cells (PMID 15377280)
- Dinoprostone results in decreased cell death, in Kidney Tubules, Proximal, Epithelial Cells, Cells, Cultured (PMID 1474766)
- Dinoprostone results in decreased cell differentiation, in Keratinocytes (PMID 8712370)
- Dinoprostone results in decreased cell differentiation, in B-Lymphocytes (PMID 7514634)
- 6-isopropoxy-9-oxoxanthene-2-carboxylic acid inhibits the reaction [Dinoprostone results in decreased cell population proliferation], in T-Lymphocytes, Regulatory (PMID 19539567)
- [Chenodeoxycholic Acid results in increased abundance of Dinoprostone] which results in decreased cell population proliferation, in Dermis, Fibroblasts (PMID 16687473)
- Dexamethasone inhibits the reaction [[Chenodeoxycholic Acid results in increased abundance of Dinoprostone] which results in decreased cell population proliferation], in Dermis, Fibroblasts (PMID 16687473)
- Dinoprostone inhibits the reaction [Indomethacin results in decreased cell population proliferation], in Epidermis, Cells (PMID 8712370)
- Dinoprostone promotes the reaction [Caffeine results in decreased cell population proliferation], in Pulmonary Alveoli, Macrophages (PMID 15164313)
- Dinoprostone results in decreased cell population proliferation, in T-Lymphocytes (PMID 12353920, 8667251)
- Dinoprostone results in decreased cell population proliferation, in Osteoblasts (PMID 1315190)
- Dinoprostone results in decreased cell population proliferation, in T-Lymphocytes, Regulatory (PMID 19539567)
- Dinoprostone results in increased cell population proliferation, in Osteoblasts (PMID 8612544)
- Dinoprostone results in increased cell population proliferation, in T-Lymphocytes (PMID 18825748, 7594605)
- Indomethacin inhibits the reaction [[Chenodeoxycholic Acid results in increased abundance of Dinoprostone] which results in decreased cell population proliferation], in Dermis, Fibroblasts (PMID 16687473)
- Dinoprostone results in increased dendritic spine development, in Preoptic Area, Neurons (PMID 17408863)
- Dinoprostone affects excitatory postsynaptic potential, in Hippocampus (PMID 16251433)
- Dinoprostone affects excitatory postsynaptic potential, in Periaqueductal Gray, Neurons (PMID 17612511)
- Dinoprostone results in decreased lipid catabolic process, in Adipocytes (PMID 19159447)
- Cyclic AMP affects the reaction [Dinoprostone results in decreased lymphocyte activation], in B-Lymphocytes (PMID 8131204)
- Cycloheximide inhibits the reaction [Dinoprostone results in decreased lymphocyte activation], in B-Lymphocytes (PMID 8131204)
- Dinoprostone results in decreased lymphocyte activation, in B-Lymphocytes (PMID 8131204)
- Dinoprostone results in decreased macrophage activation, in Macrophages (PMID 3461095)
- Cyclic AMP affects the reaction [Dinoprostone results in decreased regulation of cell size], in B-Lymphocytes (PMID 8131204)
- Cycloheximide inhibits the reaction [Dinoprostone results in decreased regulation of cell size], in B-Lymphocytes (PMID 8131204)
- Dinoprostone results in decreased regulation of cell size, in B-Lymphocytes (PMID 8131204)
- Dinoprostone affects regulation of membrane potential (PMID 6578853)
- Dinoprostone results in increased renal sodium excretion, in Kidney (PMID 6476124)
- Dinoprostone affects the reaction [AGT protein results in increased vasoconstriction], in Kidney (PMID 10747002)
- Dinoprostone inhibits the reaction [AGT protein results in increased vasoconstriction], in Kidney (PMID 10747002)
- Dinoprostone results in increased vasoconstriction, in Nose (PMID 6576873)
- Pertussis Toxin affects the reaction [Dinoprostone affects the reaction [AGT protein results in increased vasoconstriction]], in Kidney (PMID 10747002)
- sulprostone inhibits the reaction [Dinoprostone inhibits the reaction [AGT protein results in increased vasoconstriction]], in Kidney (PMID 10747002)
